A biochemical reaction

## Equation
(S)-2,3-Epoxysqualene <=> Taraxerol

## Compounds
  (S)-2,3-Epoxysqualene (C01054, C30H50O)
  Taraxerol (C08637, C30H50O)

## Substrate-product pairs
  (S)-2,3-Epoxysqualene / Taraxerol (RC02632)

## Pathways
  Sesquiterpenoid and triterpenoid biosynthesis (map00909)
  Biosynthesis of secondary metabolites (map01110)

The reaction described above: (S)-2,3-epoxysqualene mutase (cyclizing, taraxerol-forming)
KEGG reaction R09476

## Enzymes
  taraxerol synthase (EC 5.4.99.35)

## Orthologs
  taraxerol synthase (M2, K15819)

## Cross-references
  RHEA: 30434
